microRNA: hsa-miR-629-5p
Species: Homo sapiens
Database: DIANA-TarBase

Experimentally supported targets (102):
- NOL4 (nucleolar protein 4)
- WBP2 (WW domain binding protein 2)
- NIFK (nucleolar protein interacting with the FHA domain of MKI67)
- MATCAP2 (microtubule associated tyrosine carboxypeptidase 2)
- CASP4 (caspase 4)
- NUAK2 (NUAK family kinase 2)
- AKAP11 (A-kinase anchoring protein 11)
- SIN3A (SIN3 transcription regulator family member A)
- UBE4B (ubiquitination factor E4B)
- PPWD1 (peptidylprolyl isomerase domain and WD repeat containing 1)
- ETV3 (ETS variant transcription factor 3)
- NR1D2 (nuclear receptor subfamily 1 group D member 2)
- SNX5 (sorting nexin 5)
- NBPF10 (NBPF member 10)
- HYCC1 (hyccin PI4KA lipid kinase complex subunit 1)
- RNF217 (ring finger protein 217)
- S1PR1 (sphingosine-1-phosphate receptor 1)
- MTRF1L (mitochondrial translation release factor 1 like)
- H1-2 (H1.2 linker histone, cluster member)
- EIF4ENIF1 (eukaryotic translation initiation factor 4E nuclear import factor 1)
- ATAD2B (ATPase family AAA domain containing 2B)
- ARHGAP35 (Rho GTPase activating protein 35)
- RPL7L1 (ribosomal protein L7 like 1)
- OPA1 (OPA1 mitochondrial dynamin like GTPase)
- BIRC2 (baculoviral IAP repeat containing 2)
- CPT2 (carnitine palmitoyltransferase 2)
- SPC24 (SPC24 component of NDC80 kinetochore complex)
- UBBP4 (ubiquitin B pseudogene 4)
- MAP1B (microtubule associated protein 1B)
- ZBTB18 (zinc finger and BTB domain containing 18)
- GCN1 (GCN1 activator of EIF2AK4)
- TAOK1 (TAO kinase 1)
- NUFIP2 (nuclear FMR1 interacting protein 2)
- BHLHE40 (basic helix-loop-helix family member e40)
- SYT17 (synaptotagmin 17)
- RABGAP1L (RAB GTPase activating protein 1 like)
- KCNMA1 (potassium calcium-activated channel subfamily M alpha 1)
- PGAP1 (post-GPI attachment to proteins inositol deacylase 1)
- DLG1 (discs large MAGUK scaffold protein 1)
- VEGFA (vascular endothelial growth factor A)
- ZBTB35 (zinc finger and BTB domain containing 35)
- PTAR1 (protein prenyltransferase alpha subunit repeat containing 1)
- MLLT3 (MLLT3 super elongation complex subunit)
- HEG1 (heart development protein with EGF like domains 1)
- LRP12 (LDL receptor related protein 12)
- SCG5 (secretogranin V)
- WDR44 (WD repeat domain 44)
- NOM1 (nucleolar protein with MIF4G domain 1)
- LDHA (lactate dehydrogenase A)
- UFM1 (ubiquitin fold modifier 1)
- PTTG1IP (PTTG1 interacting protein)
- MSL2 (MSL complex subunit 2)
- AFF4 (ALF transcription elongation factor 4)
- QSER1 (glutamine and serine rich 1)
- EIF4G1 (eukaryotic translation initiation factor 4 gamma 1)
- MORF4L2 (mortality factor 4 like 2)
- IL13RA1 (interleukin 13 receptor subunit alpha 1)
- CNN3 (calponin 3)
- C6orf62 (chromosome 6 open reading frame 62)
- POLG (DNA polymerase gamma, catalytic subunit)
- SDCBP (syndecan binding protein)
- CYLD (CYLD lysine 63 deubiquitinase)
- ELOVL4 (ELOVL fatty acid elongase 4)
- FGD4 (FYVE, RhoGEF and PH domain containing 4)
- ANKRD52 (ankyrin repeat domain 52)
- GSE1 (Gse1 coiled-coil protein)
- EBF3 (EBF transcription factor 3)
- MAP4 (microtubule associated protein 4)
- UBR1 (ubiquitin protein ligase E3 component n-recognin 1)
- BLOC1S5-TXNDC5 (BLOC1S5-TXNDC5 readthrough (NMD candidate))
- TXNIP (thioredoxin interacting protein)
- BIRC6 (baculoviral IAP repeat containing 6)
- CXCL12 (C-X-C motif chemokine ligand 12)
- CDV3 (CDV3 homolog)
- KDM6B (lysine demethylase 6B)
- SLC33A1 (solute carrier family 33 member 1)
- CHORDC1 (cysteine and histidine rich domain containing 1)
- OAS3 (2'-5'-oligoadenylate synthetase 3)
- SAMTOR (S-adenosylmethionine sensor upstream of mTORC1)
- PCBP2 (poly(rC) binding protein 2)
- ATOSA (atos homolog A)
- CTPS2 (CTP synthase 2)
- OAZ1 (ornithine decarboxylase antizyme 1)
- ADH5 (alcohol dehydrogenase 5 (class III), chi polypeptide)
- ARHGAP17 (Rho GTPase activating protein 17)
- ZDBF2 (zinc finger DBF-type containing 2)
- ABHD17B (abhydrolase domain containing 17B, depalmitoylase)
- IRF2BP2 (interferon regulatory factor 2 binding protein 2)
- UBAP1 (ubiquitin associated protein 1)
- DTWD1 (DTW motif tRNA-uridine aminocarboxypropyltransferase 1)
- CBX3 (chromobox 3)
- USP10 (ubiquitin specific peptidase 10)
- NFIC (nuclear factor I C)
- SLC49A3 (solute carrier family 49 member 3)
- NR3C1 (nuclear receptor subfamily 3 group C member 1)
- SH3BP5 (SH3 domain binding protein 5)
- EIF2AK2 (eukaryotic translation initiation factor 2 alpha kinase 2)
- KHSRP (KH-type splicing regulatory protein)
- HAPSTR1 (HUWE1 associated protein modifying stress responses)
- CSNK1G1 (casein kinase 1 gamma 1)
- UNKL (unk like zinc finger)
- FBXO3 (F-box protein 3)
